Transport (part 1 of 3)

ModelSEED model template for Gram-positive bacteria, version 7. Each reaction is followed by the functional roles that bring it into a model.

Glycine [extracellular] <=> Glycine [cytosol] (rxn05218; gapfilling)
H2O [extracellular] <=> H2O [cytosol] (rxn05319; spontaneous)
  requires: Aquaporin Z
CO2 [extracellular] <=> CO2 [cytosol] (rxn05467; spontaneous)
O2 [extracellular] => O2 [cytosol] (rxn05468; spontaneous)
AMP [extracellular] + H+ [extracellular] <=> AMP [cytosol] + H+ [cytosol] (rxn05497; gapfilling)
CMP [extracellular] + H+ [extracellular] <=> CMP [cytosol] + H+ [cytosol] (rxn05525; gapfilling)
H2O [cytosol] + ATP [cytosol] + PPi [extracellular] => ADP [cytosol] + Phosphate [cytosol] + PPi [cytosol] + H+ [cytosol] (rxn05635; gapfilling)
ADP [cytosol] + Phosphate [cytosol] + 4 H+ [extracellular] <=> H2O [cytosol] + ATP [cytosol] + 3 H+ [cytosol] (rxn08173; conditional)
  requires: (ATP synthase B chain (EC 3.6.3.14) AND ATP synthase F0 sector subunit a (EC 3.6.3.14) AND ATP synthase beta chain (EC 3.6.3.14) AND ATP synthase A chain (EC 3.6.3.14) AND ATP synthase F0 sector subunit c (EC 3.6.3.14) AND ATP synthase delta chain (EC 3.6.3.14) AND ATP synthase alpha chain (EC 3.6.3.14) AND ATP synthase F0 sector subunit b (EC 3.6.3.14) AND ATP synthase protein I AND ATP synthase epsilon chain (EC 3.6.3.14) AND ATP synthase C chain (EC 3.6.3.14) AND ATP synthase gamma chain (EC 3.6.3.14)) OR ATP synthase alpha chain-like protein OR ATP synthase beta chain-like protein
H2O [cytosol] + ATP [cytosol] + GSH [extracellular] => ADP [cytosol] + Phosphate [cytosol] + GSH [cytosol] + H+ [cytosol] (rxn08676; conditional)
  requires: Glutothione ABC transporter ATP-binding protein AND Glutathione ABC transporter, permease protein GsiC AND Glutathione ABC transporter, ATP-binding protein GsiA AND Glutothione ABC transporter permease protein AND Glutathione ABC transporter, permease protein GsiD AND Glutathione ABC transporter substrate-binding protein GsiB AND Glutothione ABC transporter periplasmic binding protein
Succinate [extracellular] + 2 H+ [extracellular] => Succinate [cytosol] + 2 H+ [cytosol] (rxn09269; conditional)
  requires: Aerobic C4-dicarboxylate transporter for fumarate, L-malate, D-malate, succunate, aspartate
NADH [cytosol] + NADP [cytosol] + 2 H+ [extracellular] => NAD [cytosol] + NADPH [cytosol] + 2 H+ [cytosol] (rxn09295; conditional)
  requires: NAD(P) transhydrogenase subunit beta (EC 1.6.1.2) AND NAD(P) transhydrogenase C-domain of subunit alpha (EC 1.6.1.2) AND NAD(P) transhydrogenase alpha subunit (EC 1.6.1.2) AND NAD(P) transhydrogenase N-domain of subunit alpha (EC 1.6.1.2) AND Soluble pyridine nucleotide transhydrogenase (EC 1.6.1.1)
H2O [cytosol] + ATP [cytosol] => ADP [cytosol] + Phosphate [cytosol] + H+ [extracellular] (rxn09694; gapfilling)
S-Adenosyl-L-methionine [extracellular] + H+ [extracellular] <=> S-Adenosyl-L-methionine [cytosol] + H+ [cytosol] (rxn09696; gapfilling)
H2O [cytosol] + ATP [cytosol] + Succinate [extracellular] => ADP [cytosol] + Phosphate [cytosol] + Succinate [cytosol] + H+ [cytosol] (rxn10138; gapfilling)
H2O [cytosol] + ATP [cytosol] + H+ [cytosol] => ADP [cytosol] + Phosphate [cytosol] + 2 H+ [extracellular] (rxn10443; gapfilling)
CoA [extracellular] <=> CoA [cytosol] (rxn10832; gapfilling)
Formate [cytosol] + H+ [extracellular] <=> Formate [extracellular] + H+ [cytosol] (rxn10860; gapfilling)
H2O [cytosol] + ATP [cytosol] + Glycine [extracellular] => ADP [cytosol] + Phosphate [cytosol] + Glycine [cytosol] + H+ [cytosol] (rxn10862; gapfilling)
H+ [extracellular] + Galactose [extracellular] <=> H+ [cytosol] + Galactose [cytosol] (rxn11099; gapfilling)
H+ [extracellular] + galacturonate [extracellular] <=> H+ [cytosol] + D-Galacturonate [cytosol] (rxn11100; gapfilling)
H+ [extracellular] + Isoleucine [extracellular] <=> H+ [cytosol] + L-Isoleucine [cytosol] (rxn11110; gapfilling)
H+ [extracellular] + Leucine [extracellular] <=> H+ [cytosol] + L-Leucine [cytosol] (rxn11119; gapfilling)
NH3 [extracellular] + H+ [extracellular] <=> NH3 [cytosol] + H+ [cytosol] (rxn11158; gapfilling)
H+ [extracellular] + Proline [extracellular] <=> L-Proline [cytosol] (rxn11167; gapfilling)
H+ [extracellular] + Valine [extracellular] <=> H+ [cytosol] + L-Valine [cytosol] (rxn11190; gapfilling)
H+ [extracellular] + Ribose [extracellular] <=> H+ [cytosol] + D-Ribose [cytosol] (rxn11277; gapfilling)
H+ [extracellular] + Asparagine [extracellular] <=> H+ [cytosol] + L-Asparagine [cytosol] (rxn11321; gapfilling)
H+ [extracellular] + Histidine [extracellular] <=> H+ [cytosol] + L-Histidine [cytosol] (rxn11327; gapfilling)
H+ [extracellular] + Phenylalanine [extracellular] <=> L-Phenylalanine [cytosol] + H+ [cytosol] (rxn11337; gapfilling)
PPi [extracellular] + 2 H+ [extracellular] <=> PPi [cytosol] + 2 H+ [cytosol] (rxn11395; gapfilling)
GSH [extracellular] + H+ [extracellular] <=> GSH [cytosol] + H+ [cytosol] (rxn12539; gapfilling)
NADP [cytosol] <=> NADP [extracellular] (rxn13360; gapfilling)
NADP [cytosol] + D-Glucose [extracellular] <=> NADPH [cytosol] + H+ [cytosol] + Gluconolactone [extracellular] (rxn13834; gapfilling)
H2O [cytosol] + ATP [cytosol] + Urea [extracellular] => ADP [cytosol] + Phosphate [cytosol] + H+ [cytosol] + Urea [cytosol] (rxn05157; gapfilling)
  requires: Urea ABC transporter, permease protein UrtB AND Urea ABC transporter, urea binding protein AND Urea ABC transporter, ATPase protein UrtD AND Urea ABC transporter, ATPase protein UrtE AND Urea ABC transporter, substrate binding protein UrtA AND Urea ABC transporter, permease protein UrtC
H2O [cytosol] + ATP [cytosol] + Co2+ [extracellular] => ADP [cytosol] + Phosphate [cytosol] + H+ [cytosol] + Co2+ [cytosol] (rxn05166; gapfilling)
  requires: cobalt ABC transporter ATP-binding protein AND Cobalt ABC transporter, permease component CbtK AND Cobalt ECF transporter, transmembrane component of energizing module CbiQ AND Cobalt ABC transporter, periplasmic substrate-binding component CbtJ AND Cobalt ECF transporter, substrate-binding protein CbiM AND Cobalt ABC transporter, ATP-binding component CbtL AND cobalt ABC transporter, ATPase subunit AND Cobalt ECF transporter, additional substrate-binding protein CbiN AND Cobalt ABC transporter, permease protein CbtK AND Cobalt ECF transporter, ATPase component of energizing module CbiO AND cobalt ABC transporter, inner membrane subunit CbiQ AND Cobalt ABC transporter, ATP-binding protein CbtL AND Cobalt ABC transporter, substrate-binding protein CbtJ
H2O [cytosol] + ATP [cytosol] + L-Threonine [extracellular] => ADP [cytosol] + Phosphate [cytosol] + H+ [cytosol] + L-Threonine [cytosol] (rxn05169; gapfilling)
H2O [cytosol] + ATP [cytosol] + D-Aspartate [extracellular] => ADP [cytosol] + Phosphate [cytosol] + H+ [cytosol] + D-Aspartate [cytosol] (rxn05178; gapfilling)
H2O [cytosol] + ATP [cytosol] + Tungsten [extracellular] => ADP [cytosol] + Phosphate [cytosol] + H+ [cytosol] + Tungsten [cytosol] (rxn05182; gapfilling)
H2O [cytosol] + ATP [cytosol] + D-Allose [extracellular] => ADP [cytosol] + Phosphate [cytosol] + H+ [cytosol] + D-Allose [cytosol] (rxn05185; gapfilling)
  requires: D-allose ABC transporter, permease component AND D-allose ABC transporter, substrate-binding protein AND D-allose ABC transporter, ATP-binding protein AND D-allose ABC transporter, substrate-binding component AND D-allose ABC transporter, ATPase component AND D-allose ABC transporter, permease protein
H2O [cytosol] + ATP [cytosol] + Fe-enterochlin [extracellular] => ADP [cytosol] + Phosphate [cytosol] + H+ [cytosol] + Fe-enterochlin [cytosol] (rxn05190; gapfilling)
H2O [cytosol] + ATP [cytosol] + Alkylphosphonate [extracellular] => ADP [cytosol] + Phosphate [cytosol] + H+ [cytosol] + Alkylphosphonate [cytosol] (rxn05191; gapfilling)
H2O [cytosol] + ATP [cytosol] + 2-(beta-D-Glucosyl)-sn-glycerol [extracellular] => ADP [cytosol] + Phosphate [cytosol] + H+ [cytosol] + 2-(beta-D-Glucosyl)-sn-glycerol [cytosol] (rxn05194; gapfilling)
H2O [cytosol] + ATP [cytosol] + Fe+3 [extracellular] => ADP [cytosol] + Phosphate [cytosol] + H+ [cytosol] + Fe+3 [cytosol] (rxn05195; universal)
  requires: Fe3+ ABC transporter, ATP-binding protein AND iron(III) ABC transporter AND iron(III) ABC transporter, periplasmic iron-binding protein (ceuE) AND Iron(III) ABC transporter, permease protein AND iron(III) ABC transporter, solute-binding protein AND iron(III) ABC transporter, ATP-binding protein AND Fe3+ ABC transporter substrate-binding protein AND Iron (III) ABC transporter, periplasmic-binding protein
H2O [cytosol] + ATP [cytosol] + Glutamine [extracellular] => ADP [cytosol] + Phosphate [cytosol] + H+ [cytosol] + Glutamine [cytosol] (rxn05196; gapfilling)
H+ [extracellular] + Guanine [extracellular] <=> H+ [cytosol] + Guanine [cytosol] (rxn05203; gapfilling)
Phosphate [extracellular] + Na+ [extracellular] <=> Phosphate [cytosol] + Na+ [cytosol] (rxn05210; gapfilling)
Cu2+ [extracellular] <=> Cu2+ [cytosol] (rxn05212; gapfilling)
L-Asparagine [extracellular] <=> L-Asparagine [cytosol] (rxn05220; gapfilling)
L-Tryptophan [extracellular] <=> L-Tryptophan [cytosol] (rxn05222; gapfilling)
H2O [cytosol] + ATP [cytosol] + L-Cysteine [extracellular] => ADP [cytosol] + Phosphate [cytosol] + H+ [cytosol] + L-Cysteine [cytosol] (rxn05237; conditional)
  requires: Cysteine ABC transporter, substrate-binding protein AND Cysteine ABC transporter, ATP-binding protein AND Cysteine ABC transporter, permease protein
Sulfate [extracellular] <=> Sulfate [cytosol] (rxn05238; gapfilling)
L-Leucine [extracellular] + Na+ [extracellular] <=> L-Leucine [cytosol] + Na+ [cytosol] (rxn05240; gapfilling)
L-Isoleucine [extracellular] + Na+ [extracellular] <=> L-Isoleucine [cytosol] + Na+ [cytosol] (rxn05241; gapfilling)
L-Valine [extracellular] + Na+ [extracellular] <=> L-Valine [cytosol] + Na+ [cytosol] (rxn05242; gapfilling)
L-Valine [extracellular] <=> L-Valine [cytosol] (rxn05245; gapfilling)
H+ [extracellular] + Folate [extracellular] <=> H+ [cytosol] + Folate [cytosol] (rxn05255; gapfilling)
H+ [extracellular] + L-Histidine [extracellular] <=> H+ [cytosol] + L-Histidine [cytosol] (rxn05299; conditional)
H+ [extracellular] + PAN [extracellular] <=> H+ [cytosol] + PAN [cytosol] (rxn05308; gapfilling)
Niacin [extracellular] <=> Niacin [cytosol] (rxn05310; gapfilling)
Pyruvate [extracellular] + H+ [extracellular] <=> Pyruvate [cytosol] + H+ [cytosol] (rxn05469; universal)
  requires: Pyruvate:H+ symporter BtsT
H+ [extracellular] + GMP [extracellular] <=> H+ [cytosol] + GMP [cytosol] (rxn05471; gapfilling)
H+ [extracellular] + Saligenin [extracellular] <=> H+ [cytosol] + Saligenin [cytosol] (rxn05472; gapfilling)
H+ [extracellular] + 2-Phosphoglycolate [extracellular] <=> H+ [cytosol] + 2-Phosphoglycolate [cytosol] (rxn05473; gapfilling)
H+ [extracellular] + 2-Phospho-D-glycerate [extracellular] <=> H+ [cytosol] + 2-Phospho-D-glycerate [cytosol] (rxn05474; gapfilling)
H+ [extracellular] + 3-aminobutanoic acid [extracellular] <=> H+ [cytosol] + 3-aminobutanoic acid [cytosol] (rxn05475; gapfilling)
H+ [extracellular] + 3'-AMP [extracellular] <=> H+ [cytosol] + 3'-AMP [cytosol] (rxn05476; gapfilling)
H+ [extracellular] + 3'-CMP [extracellular] <=> H+ [cytosol] + 3'-CMP [cytosol] (rxn05477; gapfilling)
H+ [extracellular] + Gp [extracellular] <=> H+ [cytosol] + Gp [cytosol] (rxn05478; gapfilling)
H+ [extracellular] + 3-Phosphoglycerate [extracellular] <=> H+ [cytosol] + 3-Phosphoglycerate [cytosol] (rxn05479; gapfilling)
H+ [extracellular] + 3'-UMP [extracellular] <=> H+ [cytosol] + 3'-UMP [cytosol] (rxn05480; gapfilling)
H+ [extracellular] + 5-Methylthio-D-ribose [extracellular] <=> H+ [cytosol] + 5-Methylthio-D-ribose [cytosol] (rxn05481; gapfilling)
H+ [extracellular] + 6-Phospho-D-gluconate [extracellular] <=> H+ [cytosol] + 6-Phospho-D-gluconate [cytosol] (rxn05482; gapfilling)
L-Lyxitol [extracellular] <=> L-Lyxitol [cytosol] (rxn05483; gapfilling)
H+ [extracellular] + N-Acetyl-D-mannosamine [extracellular] <=> H+ [cytosol] + N-Acetyl-D-mannosamine [cytosol] (rxn05486; gapfilling)
H+ [extracellular] + Neu5Ac [extracellular] <=> H+ [cytosol] + Neu5Ac [cytosol] (rxn05487; gapfilling)
Acetate [extracellular] + H+ [extracellular] <=> Acetate [cytosol] + H+ [cytosol] (rxn05488; universal)
  requires: Succinate-acetate/proton symporter SatP
H2O [cytosol] + ATP [cytosol] + ACTN [extracellular] => ADP [cytosol] + Phosphate [cytosol] + H+ [cytosol] + ACTN [cytosol] (rxn05489; gapfilling)
H2O [cytosol] + ATP [cytosol] + ACTN [cytosol] => ADP [cytosol] + Phosphate [cytosol] + H+ [cytosol] + ACTN [extracellular] (rxn05490; gapfilling)
H+ [extracellular] + Adenine [extracellular] <=> H+ [cytosol] + Adenine [cytosol] (rxn05491; gapfilling)
  requires: Nucleoside permease nupG OR Nucleoside:H+ symporter:Major facilitator superfamily MFS_1 OR Nucleoside:H+ symporter:Major facilitator superfamily OR nucleoside:H+ symporter OR Adenine permease AdeP OR Adenine permease AdeQ
H+ [extracellular] + beta-Alanine [extracellular] <=> H+ [cytosol] + beta-Alanine [cytosol] (rxn05495; gapfilling)
L-Alanine [extracellular] + H+ [extracellular] <=> L-Alanine [cytosol] + H+ [cytosol] (rxn05496; conditional)
  requires: Putative alanine/glycine transport protein OR Sodium:alanine symporter family protein
Antimonite [cytosol] <=> Antimonite [extracellular] (rxn05498; gapfilling)
D-Arabinose [extracellular] <=> D-Arabinose [cytosol] (rxn05499; gapfilling)
H+ [extracellular] + Phosphoarginine [extracellular] <=> H+ [cytosol] + Phosphoarginine [cytosol] (rxn05502; gapfilling)
Na+ [extracellular] + Bile acid [extracellular] <=> Na+ [cytosol] + Bile acid [cytosol] (rxn05510; gapfilling)
H+ [extracellular] + BDOH [extracellular] <=> H+ [cytosol] + BDOH [cytosol] (rxn05511; gapfilling)
H2O [cytosol] + ATP [cytosol] + Ca2+ [cytosol] => ADP [cytosol] + Phosphate [cytosol] + Ca2+ [extracellular] + H+ [cytosol] (rxn05513; gapfilling)
  requires: Cadmium-transporting ATPase (EC 3.6.3.3) AND Cadmium, zinc and cobalt-transporting P-type ATPase (EC 3.6.3.3) (EC 3.6.3.5)
H+ [extracellular] + Chorismate [extracellular] <=> H+ [cytosol] + Chorismate [cytosol] (rxn05519; gapfilling)
Mn2+ [extracellular] + H+ [extracellular] + Citrate [extracellular] <=> Mn2+ [cytosol] + H+ [cytosol] + Citrate [cytosol] (rxn05520; gapfilling)
H+ [extracellular] + Citrate [extracellular] + Ni2+ [extracellular] <=> H+ [cytosol] + Citrate [cytosol] + Ni2+ [cytosol] (rxn05521; gapfilling)
H+ [extracellular] + Citrate [extracellular] + Co2+ [extracellular] <=> H+ [cytosol] + Citrate [cytosol] + Co2+ [cytosol] (rxn05522; gapfilling)
Zn2+ [extracellular] + H+ [extracellular] + Citrate [extracellular] <=> Zn2+ [cytosol] + H+ [cytosol] + Citrate [cytosol] (rxn05523; gapfilling)
H+ [extracellular] + Cys-Gly [extracellular] <=> H+ [cytosol] + Cys-Gly [cytosol] (rxn05529; gapfilling)
H+ [extracellular] + Dextrin [extracellular] <=> H+ [cytosol] + Dextrin [cytosol] (rxn05531; gapfilling)
Glycerone [extracellular] <=> Glycerone [cytosol] (rxn05532; gapfilling)
H2O [cytosol] + ATP [cytosol] + Djenkolate [extracellular] => ADP [cytosol] + Phosphate [cytosol] + H+ [cytosol] + Djenkolate [cytosol] (rxn05548; gapfilling)
H2O [cytosol] + ATP [cytosol] + Ectoine [extracellular] => ADP [cytosol] + Phosphate [cytosol] + H+ [cytosol] + Ectoine [cytosol] (rxn05550; gapfilling)
  requires: Ectoine/hydroxyectoine ABC transporter solute-binding protein, EhuB AND Ectoine/hydroxyectoine ABC transporter permease protein, EhuD AND Ectoine/hydroxyectoine ABC transporter permease protein, EhuC AND Ectoine/hydroxyectoine ABC transporter ATP-binding protein, EhuA
H+ [extracellular] + Ethanol [cytosol] => H+ [cytosol] + Ethanol [extracellular] (rxn05553; gapfilling)
2 Phosphate [cytosol] + D-fructose-6-phosphate [extracellular] <=> 2 Phosphate [extracellular] + D-fructose-6-phosphate [cytosol] (rxn05554; gapfilling)
H2O [cytosol] + ATP [cytosol] + Ferroxamine [extracellular] => ADP [cytosol] + Phosphate [cytosol] + H+ [cytosol] + Ferroxamine [cytosol] (rxn05558; gapfilling)
2 Phosphate [cytosol] + Glucose-1-phosphate [extracellular] <=> 2 Phosphate [extracellular] + Glucose-1-phosphate [cytosol] (rxn05562; gapfilling)
D-Glucosamine phosphate [extracellular] <=> D-Glucosamine phosphate [cytosol] (rxn05568; gapfilling)
H2O [cytosol] + ATP [cytosol] + gamma-butyrobetaine [extracellular] => ADP [cytosol] + Phosphate [cytosol] + H+ [cytosol] + gamma-butyrobetaine [cytosol] (rxn05570; gapfilling)
Glyoxalate [extracellular] + H+ [extracellular] <=> Glyoxalate [cytosol] + H+ [cytosol] (rxn05577; gapfilling)
Glycogen [extracellular] <=> Glycogen [cytosol] (rxn05580; gapfilling)
Hg2+ [extracellular] <=> Hg2+ [cytosol] (rxn05586; gapfilling)
H+ [extracellular] + Isocitrate [extracellular] <=> H+ [cytosol] + Isocitrate [cytosol] (rxn05590; gapfilling)
H+ [extracellular] + K+ [extracellular] <=> H+ [cytosol] + K+ [cytosol] (rxn05595; gapfilling)
  requires: Kup system potassium uptake protein OR Trk potassium uptake system protein TrkH OR Trk potassium uptake system protein TrkA OR Trk potassium uptake system protein TrkG
H2O [cytosol] + ATP [cytosol] + Lanthionine [extracellular] => ADP [cytosol] + Phosphate [cytosol] + H+ [cytosol] + Lanthionine [cytosol] (rxn05597; gapfilling)
H2O [cytosol] + ATP [cytosol] + Lipoate [extracellular] => ADP [cytosol] + Phosphate [cytosol] + H+ [cytosol] + Lipoate [cytosol] (rxn05601; gapfilling)
H+ [extracellular] + D-Malate [extracellular] <=> H+ [cytosol] + D-Malate [cytosol] (rxn05603; gapfilling)
  requires: Na+/H+-dicarboxylate symporter
H+ [extracellular] + D-Mannose1-phosphate [extracellular] <=> H+ [cytosol] + D-Mannose1-phosphate [cytosol] (rxn05609; gapfilling)
L-Methionine [cytosol] + H+ [extracellular] <=> L-Methionine [extracellular] + H+ [cytosol] (rxn05615; gapfilling)
  requires: L-methionine and branched-chain amino acid export protein YjeH
NAC [extracellular] <=> NAC [cytosol] (rxn05623; gapfilling)
H+ [extracellular] + Nitrite [cytosol] <=> H+ [cytosol] + Nitrite [extracellular] (rxn05626; gapfilling)
Ornithine [extracellular] + H+ [extracellular] <=> Ornithine [cytosol] + H+ [cytosol] (rxn05628; gapfilling)
H+ [extracellular] + Palatinose [extracellular] <=> H+ [cytosol] + Palatinose [cytosol] (rxn05629; gapfilling)
Phosphoenolpyruvate [extracellular] + H+ [extracellular] <=> Phosphoenolpyruvate [cytosol] + H+ [cytosol] (rxn05630; gapfilling)
H+ [extracellular] + Propionate [extracellular] <=> H+ [cytosol] + Propionate [cytosol] (rxn05634; gapfilling)
H+ [extracellular] + Urate [extracellular] <=> H+ [cytosol] + Urate [cytosol] (rxn05636; gapfilling)
  requires: Uric acid:proton symporter UacT
H2O [cytosol] + ATP [cytosol] + Octodecanoyl-ACP [extracellular] => ADP [cytosol] + Phosphate [cytosol] + H+ [cytosol] + Octodecanoyl-ACP [cytosol] (rxn05637; gapfilling)
H+ [extracellular] + D-O-Phosphoserine [extracellular] <=> H+ [cytosol] + D-O-Phosphoserine [cytosol] (rxn05639; gapfilling)
H+ [extracellular] + phosphoserine [extracellular] <=> H+ [cytosol] + phosphoserine [cytosol] (rxn05640; gapfilling)
H2O [cytosol] + ATP [cytosol] + Puromycin [cytosol] => ADP [cytosol] + Phosphate [cytosol] + H+ [cytosol] + Puromycin [extracellular] (rxn05641; gapfilling)
H+ [extracellular] + Melitose [extracellular] <=> H+ [cytosol] + Melitose [cytosol] (rxn05643; gapfilling)
H+ [extracellular] + Spermidine [cytosol] => H+ [cytosol] + Spermidine [extracellular] (rxn05652; gapfilling)
  requires: Spermidine export protein mdtI OR Spermidine export protein mdtJ
L-Sorbose [extracellular] <=> L-Sorbose [cytosol] (rxn05653; gapfilling)
H2O [cytosol] + ATP [cytosol] + Thioglycolate [extracellular] => ADP [cytosol] + Phosphate [cytosol] + H+ [cytosol] + Thioglycolate [cytosol] (rxn05657; gapfilling)
H+ [extracellular] + Thymine [extracellular] <=> H+ [cytosol] + Thymine [cytosol] (rxn05659; gapfilling)
  requires: Pyrimidine permease RutG OR Pyrimidine permease
H+ [extracellular] + Trimetaphosphate [extracellular] <=> H+ [cytosol] + Trimetaphosphate [cytosol] (rxn05661; gapfilling)
H+ [extracellular] + UMP [extracellular] <=> H+ [cytosol] + UMP [cytosol] (rxn05665; gapfilling)
H+ [extracellular] + D-Glutamate [extracellular] <=> H+ [cytosol] + D-Glutamate [cytosol] (rxn05672; gapfilling)
H+ [extracellular] + Citrulline [extracellular] <=> H+ [cytosol] + Citrulline [cytosol] (rxn05674; gapfilling)
H+ [extracellular] + D-mannose-6-phosphate [extracellular] <=> H+ [cytosol] + D-mannose-6-phosphate [cytosol] (rxn05676; gapfilling)
H+ [extracellular] + Quinol [extracellular] <=> H+ [cytosol] + Quinol [cytosol] (rxn05678; gapfilling)
H+ [extracellular] + dTMP [extracellular] <=> H+ [cytosol] + dTMP [cytosol] (rxn05679; gapfilling)
H+ [extracellular] + L-Homoserine [extracellular] <=> H+ [cytosol] + L-Homoserine [cytosol] (rxn05684; gapfilling)
H+ [extracellular] + Ribitol [extracellular] <=> H+ [cytosol] + Ribitol [cytosol] (rxn05685; gapfilling)
H+ [extracellular] + Tyramine [extracellular] <=> H+ [cytosol] + Tyramine [cytosol] (rxn05686; gapfilling)
H+ [extracellular] + D-Tagatose [extracellular] <=> H+ [cytosol] + D-Tagatose [cytosol] (rxn05689; gapfilling)
H+ [extracellular] + D-Fucose [extracellular] <=> H+ [cytosol] + D-Fucose [cytosol] (rxn05690; gapfilling)
H+ [extracellular] + L-Fucose [extracellular] <=> H+ [cytosol] + L-Fucose [cytosol] (rxn05691; gapfilling)
  requires: Fucose permease
H+ [extracellular] + L-Lyxose [extracellular] <=> H+ [cytosol] + L-Lyxose [cytosol] (rxn05692; gapfilling)
H+ [extracellular] + Stachyose [extracellular] <=> H+ [cytosol] + Stachyose [cytosol] (rxn05693; gapfilling)
H+ [extracellular] + 5-Oxoproline [extracellular] <=> H+ [cytosol] + 5-Oxoproline [cytosol] (rxn05694; gapfilling)
H+ [extracellular] + Inulin [extracellular] <=> H+ [cytosol] + Inulin [cytosol] (rxn05695; gapfilling)
H+ [extracellular] + Glucosaminate [extracellular] <=> H+ [cytosol] + Glucosaminate [cytosol] (rxn05696; gapfilling)
H+ [extracellular] + D-Psicose [extracellular] <=> H+ [cytosol] + D-Psicose [cytosol] (rxn05697; gapfilling)
H+ [extracellular] + Lactulose [extracellular] <=> H+ [cytosol] + Lactulose [cytosol] (rxn05698; gapfilling)
H+ [extracellular] + Gentiobiose [extracellular] <=> H+ [cytosol] + Gentiobiose [cytosol] (rxn05699; gapfilling)
H+ [extracellular] + Amygdalin [extracellular] <=> H+ [cytosol] + Amygdalin [cytosol] (rxn05700; gapfilling)
H+ [extracellular] + Hydroxylamine [extracellular] <=> H+ [cytosol] + Hydroxylamine [cytosol] (rxn05703; gapfilling)
H+ [extracellular] + Methanamine [extracellular] <=> H+ [cytosol] + Methanamine [cytosol] (rxn05704; gapfilling)
H+ [extracellular] + Histamine [extracellular] <=> H+ [cytosol] + Histamine [cytosol] (rxn05706; gapfilling)
H+ [extracellular] + Formamide [extracellular] <=> H+ [cytosol] + Formamide [cytosol] (rxn05708; gapfilling)
H+ [extracellular] + D-Lysine [extracellular] <=> H+ [cytosol] + D-Lysine [cytosol] (rxn05709; gapfilling)
H+ [extracellular] + Ethylamine [extracellular] <=> H+ [cytosol] + Ethylamine [cytosol] (rxn05710; gapfilling)
H+ [extracellular] + D-Asparagine [extracellular] <=> H+ [cytosol] + D-Asparagine [cytosol] (rxn05711; gapfilling)
H+ [extracellular] + D-Chondrosamine [extracellular] <=> H+ [cytosol] + D-Chondrosamine [cytosol] (rxn05713; gapfilling)
H+ [extracellular] + D-Mannosamine [extracellular] <=> H+ [cytosol] + D-Mannosamine [cytosol] (rxn05714; gapfilling)
H+ [extracellular] + D-Valine [extracellular] <=> H+ [cytosol] + D-Valine [cytosol] (rxn05715; gapfilling)
H+ [extracellular] + Phosphoethanolamine [extracellular] <=> H+ [cytosol] + Phosphoethanolamine [cytosol] (rxn05716; gapfilling)
H+ [extracellular] + Triphosphate [extracellular] <=> H+ [cytosol] + Triphosphate [cytosol] (rxn05717; gapfilling)
H+ [extracellular] + Phosphocholine [extracellular] <=> H+ [cytosol] + Phosphocholine [cytosol] (rxn05718; gapfilling)
H+ [extracellular] + 3',5'-Cyclic CMP [extracellular] <=> H+ [cytosol] + 3',5'-Cyclic CMP [cytosol] (rxn05719; gapfilling)
H+ [extracellular] + cGMP [extracellular] <=> H+ [cytosol] + cGMP [cytosol] (rxn05720; gapfilling)
H+ [extracellular] + AMP 2'-phosphate [extracellular] <=> H+ [cytosol] + AMP 2'-phosphate [cytosol] (rxn05721; gapfilling)
H+ [extracellular] + Thiamine phosphate [extracellular] <=> H+ [cytosol] + Thiamine phosphate [cytosol] (rxn05722; gapfilling)
H+ [extracellular] + Phosphocreatine [extracellular] <=> H+ [cytosol] + Phosphocreatine [cytosol] (rxn05723; gapfilling)
H+ [extracellular] + 2'-Cytidylic acid [extracellular] <=> H+ [cytosol] + 2'-Cytidylic acid [cytosol] (rxn05724; gapfilling)
H+ [extracellular] + Ciliatine [extracellular] <=> H+ [cytosol] + Ciliatine [cytosol] (rxn05725; gapfilling)
H+ [extracellular] + Fosfonet [extracellular] <=> H+ [cytosol] + Fosfonet [cytosol] (rxn05726; gapfilling)
H+ [extracellular] + 2-Deoxy-D-glucose 6-phosphate [extracellular] <=> H+ [cytosol] + 2-Deoxy-D-glucose 6-phosphate [cytosol] (rxn05727; gapfilling)
H+ [extracellular] + H2S2O3 [extracellular] <=> H+ [cytosol] + H2S2O3 [cytosol] (rxn05728; gapfilling)
H+ [extracellular] + Tetrathionate [extracellular] <=> H+ [cytosol] + Tetrathionate [cytosol] (rxn05730; universal)
H+ [extracellular] + Taurocholate [extracellular] <=> H+ [cytosol] + Taurocholate [cytosol] (rxn05731; gapfilling)
2 H+ [cytosol] + Nitrate [cytosol] + mql7 [cytosol] <=> H2O [cytosol] + 2 H+ [extracellular] + Nitrite [cytosol] + Menaquinone 7 [cytosol] (rxn05748; gapfilling)
(R)-1,2-Propanediol [cytosol] <=> (R)-1,2-Propanediol [extracellular] (rxn07919; spontaneous)
Acetaldehyde [cytosol] <=> Acetaldehyde [extracellular] (rxn08032; spontaneous)
Phosphoenolpyruvate [cytosol] + N-Acetylmuramate [extracellular] + H+ [cytosol] => Pyruvate [cytosol] + MurNAc 6-phosphate [cytosol] (rxn08048; conditional)
  requires: PTS system, N-acetylmuramic acid-specific IIA component (EC 2.7.1.192) AND PTS system, N-acetylmuramic acid-specific IIC component AND PTS system, N-acetylmuramic acid-specific IIB component (EC 2.7.1.69) AND PTS system, N-acetylmuramic acid-specific IIC component (EC 2.7.1.69) AND PTS system, N-acetylmuramic acid-specific IIB component (EC 2.7.1.192)
Acetate [extracellular] + Na+ [extracellular] <=> Acetate [cytosol] + Na+ [cytosol] (rxn08062; conditional)
  requires: Acetate permease ActP (cation/acetate symporter)
H2O [cytosol] + ATP [cytosol] + Calomide [extracellular] => ADP [cytosol] + Phosphate [cytosol] + H+ [cytosol] + Calomide [cytosol] (rxn08070; conditional)
  requires: Vitamin B12 ABC transporter, permease component BtuC AND Vitamin B12 ABC transporter, ATPase component BtuD AND Vitamin B12 ABC transporter, B12-binding component BtuF AND Vitamin B12 ABC transporter, ATP-binding protein BtuD AND Vitamin B12 ABC transporter, permease protein BtuC AND Vitamin B12 ABC transporter, substrate-binding protein BtuF
H+ [extracellular] + Ag [cytosol] <=> H+ [cytosol] + Ag [extracellular] (rxn08091; gapfilling)
H2O [cytosol] + ATP [cytosol] + Ala-Ala [extracellular] => ADP [cytosol] + Phosphate [cytosol] + H+ [cytosol] + Ala-Ala [cytosol] (rxn08098; conditional)
  requires: Dipeptide transport ATP-binding protein DppD (TC 3.A.1.5.2) AND Dipeptide transport system permease protein DppB (TC 3.A.1.5.2) AND Dipeptide-binding ABC transporter, periplasmic substrate-binding component DppA (TC 3.A.1.5.2) AND Dipeptide-binding ABC transporter, periplasmic substrate-binding component (TC 3.A.1.5.2) AND Dipeptide transport ATP-binding protein DppF (TC 3.A.1.5.2) AND Dipeptide ABC transporter, ATP-binding protein DppF (TC 3.A.1.5.2) AND Dipeptide ABC transporter, permease protein DppB (TC 3.A.1.5.2) AND Dipeptide transport system permease protein DppC (TC 3.A.1.5.2) AND Dipeptide ABC transporter, permease protein DppC (TC 3.A.1.5.2) AND Dipeptide ABC transporter, substrate-binding protein DppA (TC 3.A.1.5.2) AND Dipeptide ABC transporter, ATP-binding protein DppD (TC 3.A.1.5.2)
L-Arginine [extracellular] + Agmatine [cytosol] <=> L-Arginine [cytosol] + Agmatine [extracellular] (rxn08152; conditional)
  requires: Arginine/agmatine antiporter
L-Arginine [extracellular] + Ornithine [cytosol] <=> L-Arginine [cytosol] + Ornithine [extracellular] (rxn08153; conditional)
  requires: Arginine/ornithine antiporter ArcD
L-Ascorbate [extracellular] + Phosphoenolpyruvate [cytosol] <=> Pyruvate [cytosol] + L-Ascorbate 6-phosphate [cytosol] (rxn08158; conditional)
  requires: PTS system, 3-keto-L-gulonate/L-ascorbate specific IIC component (SgaT) AND PTS system, ascorbate-specific IIA component (EC 2.7.1.194) AND PTS system, 3-keto-L-gulonate/L-ascorbate specific IIB component (SgaB) AND Ascorbate-specific PTS system, EIIA component (EC 2.7.1.-) AND Ascorbate-specific PTS system, EIIC component AND PTS system, ascorbate-specific IIA component AND PTS system, ascorbate-specific IIC component AND PTS system, ascorbate-specific IIB component (EC 2.7.1.194) AND Ascorbate-specific PTS system, EIIB component (EC 2.7.1.69) AND PTS system, 3-keto-L-gulonate/L-ascorbate specific IIA component (PtxA)
H2O [cytosol] + ATP [cytosol] + L-Asparagine [extracellular] => ADP [cytosol] + Phosphate [cytosol] + H+ [cytosol] + L-Asparagine [cytosol] (rxn08160; conditional)
  requires: Glutamate/glutamine/aspartate/asparagine ABC transporter, permease protein 1 BztB AND Glutamate/glutamine/aspartate/asparagine ABC transporter, permease protein 2 BztC AND Glutamate/glutamine/aspartate/asparagine ABC transporter, ATP-binding protein AND Glutamate/glutamine/aspartate/asparagine ABC transporter, ATP-binding protein BztD AND Glutamate/glutamine/aspartate/asparagine ABC transporter, periplasmic substrate-binding protein AND Glutamate/glutamine/aspartate/asparagine ABC transporter, substrate-binding protein BztA
L-Aspartate [extracellular] + 2 H+ [extracellular] <=> L-Aspartate [cytosol] + 2 H+ [cytosol] (rxn08169; conditional)
  requires: Aerobic C4-dicarboxylate transporter for fumarate, L-malate, D-malate, succunate, aspartate
L-Lysine [extracellular] + H+ [extracellular] + Cadaverine [cytosol] <=> L-Lysine [cytosol] + H+ [cytosol] + Cadaverine [extracellular] (rxn08187; conditional)
  requires: Lysine/cadaverine antiporter membrane protein CadB
H2O [cytosol] + ATP [cytosol] + Cbl [extracellular] => ADP [cytosol] + Phosphate [cytosol] + H+ [cytosol] + Cbl [cytosol] (rxn08192; conditional)
  requires: Vitamin B12 ABC transporter, ATP-binding protein BtuD AND Vitamin B12 ABC transporter, permease component BtuC AND Outer membrane vitamin B12 receptor BtuB AND Vitamin B12 ABC transporter, B12-binding component BtuF AND Vitamin B12 ABC transporter, permease protein BtuC AND Vitamin B12 ABC transporter, substrate-binding protein BtuF AND Vitamin B12 ABC transporter, ATPase component BtuD
H+ [extracellular] + Choline [extracellular] <=> H+ [cytosol] + Choline [cytosol] (rxn08213; conditional)
  requires: High-affinity choline uptake protein BetT OR Betaine/carnitine/choline transporter (BCCT) family
Succinate [cytosol] + Citrate [extracellular] <=> Succinate [extracellular] + Citrate [cytosol] (rxn08216; conditional)
  requires: Citrate Succinate antiporter (TC 2.A.47.3.2)
H+ [cytosol] + 2 Cl- [extracellular] <=> H+ [extracellular] + 2 Cl- [cytosol] (rxn08233; conditional)
  requires: Voltage-gated H(+)/2Cl(-) exchange transporter ClcA
Cl- [extracellular] <=> Cl- [cytosol] (rxn08234; conditional)
  requires: Chloride channel protein
Co2+ [cytosol] <=> Co2+ [extracellular] (rxn08241; conditional)
  requires: Magnesium and cobalt transport protein CorA
H+ [extracellular] + Carnitine [extracellular] <=> H+ [cytosol] + Carnitine [cytosol] (rxn08262; conditional)
  requires: Betaine/carnitine/choline transporter (BCCT) family
Carnitine [extracellular] + gamma-butyrobetaine [cytosol] <=> Carnitine [cytosol] + gamma-butyrobetaine [extracellular] (rxn08263; conditional)
  requires: L-carnitine/gamma-butyrobetaine antiporter
Cu2+ [cytosol] + H+ [extracellular] => Cu2+ [extracellular] + H+ [cytosol] (rxn08275; conditional)
  requires: Copper/silver efflux RND transporter, transmembrane protein CusA AND Copper/silver efflux RND transporter, outer membrane protein CusC AND Copper/silver efflux RND transporter, periplasmic protein CusF AND Copper/silver efflux RND transporter, membrane fusion protein CusB
H+ [extracellular] + Cyanate [extracellular] <=> H+ [cytosol] + Cyanate [cytosol] (rxn08278; conditional)
  requires: Cyanate transport protein CynX
H+ [extracellular] + Deoxyguanosine [extracellular] <=> H+ [cytosol] + Deoxyguanosine [cytosol] (rxn08323; conditional)
  requires: Nucleoside permease NupC OR Nucleoside permease nupG
H+ [extracellular] + Deoxyinosine [extracellular] <=> H+ [cytosol] + Deoxyinosine [cytosol] (rxn08343; conditional)
  requires: Nucleoside permease NupC OR Nucleoside permease nupG
H+ [extracellular] + D-Lactate [extracellular] <=> H+ [cytosol] + D-Lactate [cytosol] (rxn08350; universal)
DMSO [extracellular] + Menaquinol 8 [cytosol] => H2O [extracellular] + Methyl sulfide [extracellular] + Menaquinone 8 [cytosol] (rxn08355; conditional)
  requires: Anaerobic dimethyl sulfoxide reductase chain A (EC 1.8.5.3) AND Anaerobic dimethyl sulfoxide reductase chain B (EC 1.8.5.3), iron-sulfur binding subunit AND Anaerobic dimethyl sulfoxide reductase chain B (EC 1.8.5.3) AND Anaerobic dimethyl sulfoxide reductase chain C (EC 1.8.5.3) AND Anaerobic dimethyl sulfoxide reductase chain A (EC 1.8.5.3), molybdopterin-binding domain AND Anaerobic dimethyl sulfoxide reductase chain C (EC 1.8.5.3), anchor subunit